Reaction: phenol,FADH2:oxygen oxidoreductase (2-hydroxylating)
KEGG reaction R11653

[Equation]
Phenol + FADH2 + Oxygen <=> Catechol + FAD + H2O

[Compounds]
H2O (C00001, H2O)
Oxygen (C00007, O2)
FAD (C00016, C27H33N9O15P2)
Catechol (C00090, C6H6O2)
Phenol (C00146, C6H6O)
FADH2 (C01352, C27H35N9O15P2)

[Substrate-product pairs]
Catechol / Phenol (RC00046)

[Enzymes]
phenol 2-monooxygenase (FADH2) (EC 1.14.14.20)

[Cross-references]
RHEA: 49283
